Pathway figure: Summary of all identified phosphosites in LPS signaling pathway
Paper: Quantification of Dynamic Protein Interactions and Phosphorylation in LPS Signaling Pathway by SWATH-MS. Xiurong Wu, et al. Mol Cell Proteomics. 2019 Jun;18(6):1054-1069. PMC6553925, Fig. 6
Text mining of the figure suggests these Homo sapiens genes: TLR4, IRAK2, MYD88, IRAK4, IRAK3, TRAF6, IRAK1, TRAF2, TNIP1, TNIP2, TBK1, TAB3, TAB2, CD14, TIRAP
